Reaction: ATP + Stavudine <-> ADP + 2',3'-Didehydro-3'-deoxythymidine 5'-phosphate (SABIO-RK)

Rattus norvegicus: Phosphotransferases with an alcohol group as acceptor (EC 2.7.1). Source: Activity profiles of deoxynucleoside kinases and 5`-nucleotidases in cultured adipocytes and myoblastic cells: insights into mitochondrial toxicity of nucleoside analogs (PMID 15748706).
  - ATP + Stavudine => 2',3'-Didehydro-3'-deoxythymidine 5'-phosphate + ADP; tissue myoblast cell line; concentration(ATP) 0.005 M, specific enz. activity 1.017e-10 ± 2.167e-11 mol s^-1 g^-1, concentration(d4T) 0.0001 M